Equation: 2-methoxybenzoate + Co(I)-[methoxylated-aromatic-compound-specific corrinoid protein] + H(+) = methyl-Co(III)-[methoxylated-aromatic-compound-specific corrinoid protein] + salicylate
Participants:
- 2-methoxybenzoate [O-methylsalicylate]: CHEBI:59128; formula C8H7O3, charge -1; SMILES COc1ccccc1C(=O)[O-]
- Co(I)-[methoxylated-aromatic-compound-specific corrinoid protein]: GENERIC:18101; reactive part Co(+) (CHEBI:85033)
- H(+) [hydron]: CHEBI:15378; formula H, charge 1; SMILES [H+]
- methyl-Co(III)-[methoxylated-aromatic-compound-specific corrinoid protein]: GENERIC:18102; reactive part methyl-Co(III) (CHEBI:85035)
- salicylate: CHEBI:30762; formula C7H5O3, charge -1; SMILES O=C([O-])c1ccccc1O
Reaction SMILES (left to right): COC1=C(C(=O)[O-])C=CC=C1.[Co+].[H+]>>C[Co+2].O=C([O-])C1=C(O)C=CC=C1
Status: approved, chemically balanced.
Specific form of: a methoxylated aromatic compound + Co(I)-[methoxylated-aromatic-compound-specific corrinoid protein] + H(+) = a phenol + methyl-Co(III)-[methoxylated-aromatic-compound-specific corrinoid protein] (RHEA:72283)

Literature: PMID:33913565, PMID:34145392

Enzyme classification: EC 2.1.1.382, methoxylated aromatic compound--corrinoid protein Co-methyltransferase
Cross-references: MetaCyc RXN-22562
Rhea entry RHEA:72619.
